Text mining of the figure suggests these Homo sapiens genes: JAK1, JAK2, JAK3, TYK2, PTPN6, CISH, SOAT1, STAT1, STAT2, STAT3, STAT4, STAT6, STAT5A, STAT5B, FHL1, KLHDC10, PDLIM2

Caption: Regulation of the JAK-STAT signaling pathway. Ligand-induced receptor oligomerization activates JAKs which subsequently phosphorylate tyrosine residues on the cytoplasmic portion of the receptor. The quiescent STAT monomers are then recruited to the activated receptor complex via the interaction of the SH2 domains with phosphotyrosine docking sites. STATs are phosphorylated by the JAKs on a conserved tyrosine residue in the c-terminal domain to form STAT homo- or heterodimers. STATs dissociate from the receptor after the dimerization and translocate into the nucleus. In the nucleus, STATs bind to specific response elements and induce gene transcription. Signaling is inhibited by four different mechanisms: SHP dephosphorylates activated JAKs and STATs, SOCS inhibits JAKs and STATs, and PIAS and SLIM inhibit transcriptional activities.
Paper: Epigenetic Regulation of Signal Transducer and Activator of Transcription 3 in Acute Myeloid Leukemia. Sampa Ghoshal (Gupta), et al. Leuk Res. ;32(7):1005-1014. PMC4629448, F1
Pathway figure: Regulation of the JAK-STAT signaling pathway
